Lipoprotein biosynthesis (signal peptide cleavage) in Bacillus anthracis (strain CDC 684 / NRRL 3495)

Class: Protein modification

Member: Lipoprotein signal peptidase, gene lspA (BAMEG_0595), UniProt C3L732, EC 3.4.23.36
  Release of signal peptides from bacterial membrane prolipoproteins. Hydrolyzes -Xaa-Yaa-Zaa-|-(S,diacylglyceryl)Cys-, in which Xaa is hydrophobic (preferably Leu), and Yaa (Ala or Ser) and Zaa (Gly or Ala) have small, neutral side chains.
  Location: Cell membrane; Multi-pass membrane protein
  Evidence for the pathway: by sequence model
